SCARNA9 (Homo sapiens): relations recorded in Comparative Toxicogenomics Database

SCARNA9 is affected by 17beta-estradiol [PMID 23019147]; Lactic Acid [PMID 30851411]; Resveratrol [PMID 23557933]; beta-naphthoflavone [PMID 32858204]; bisphenol A [PMID 29275510]; cadmium atom [PMID 24376830]; dicrotophos [PMID 28302478]; doxorubicin [PMID 29803840]; paracetamol [PMID 22230336]; rotenone [PMID 29955902].